Kinetic measurements of one enzymatic reaction
Enterococcus hirae: enzyme, EHR_12560 (I6TD45). Source: Accumulation of neutral amino acids by Streptococcus faecalis. Energy coupling by a proton-motive force (PMID 4129287).
  - forward direction; pH 7, 25 °C; Vmax 1.5e-07 mol s^-1 g^-1, Km(Glycerol) 3e-05 M
  - forward direction; pH 7, 25 °C; Vmax 8.333e-08 mol s^-1 g^-1, Km(Glycerol) 3e-05 M
  - forward direction

Reaction: H+ + Glycerol <-> H+ + Glycerol (SABIO-RK)